Pathway: molybdopterin biosynthesis
Organism: Gallus gallus (Chicken)

Class: Cofactor biosynthesis

Member: Gephyrin, gene GPHN, UniProt Q9PW38, EC 2.7.7.75, 2.10.1.1
  molybdopterin + ATP + H(+) => adenylyl-molybdopterin + diphosphate [RHEA:31331]
  adenylyl-molybdopterin + molybdate => Mo-molybdopterin + AMP + H(+) [RHEA:35047]
  Cofactors: Mg(2+)
  Location: Postsynaptic cell membrane; Lipid-anchor; Cytoplasmic side. Cell membrane; Lipid-anchor; Cytoplasmic side. Cytoplasm, cytosol. Cytoplasm, cytoskeleton. Cell projection, dendrite. Postsynaptic density
  Function: Microtubule-associated protein involved in membrane protein-cytoskeleton interactions. It is thought to anchor the inhibitory glycine receptor (GLYR) to subsynaptic microtubules (Probable). Acts as a major instructive molecule at inhibitory synapses, where it also clusters GABA type A receptors (By similarity).
  Function: Also has a catalytic activity and catalyzes two steps in the biosynthesis of the molybdenum cofactor. In the first step, molybdopterin is adenylated. Subsequently, molybdate is inserted into adenylated molybdopterin and AMP is released.
  Evidence for the pathway: by similarity
